A pathway in Homo sapiens.

Interactions (the order is not curated; it follows the arrows of the diagram):
1. (MAP3K1, MAP3K4) stimulates (MAP2K3, MAP2K6)
2. (MAP3K1, MAP3K4) stimulates MAP2K4
3. (MAP2K3, MAP2K6) stimulates (MAPK11, MAPK13, MAPK12, MAPK14)
4. (MAPK11, MAPK13, MAPK12, MAPK14) stimulates (RPS6KA3, RPS6KA2, RPS6KA1) (stimulated by SARS infection)
5. (MAPK11, MAPK13, MAPK12, MAPK14) inhibits EIF4E
6. (MAPK11, MAPK13, MAPK12, MAPK14) stimulates DDIT3
7. (MAPK11, MAPK13, MAPK12, MAPK14) stimulates JUN:FOS:JUNB complex
8. (RPS6KA3, RPS6KA2, RPS6KA1) stimulates Cell survival and proliferation
9. (RPS6KA3, RPS6KA2, RPS6KA1) stimulates Protein synthesis
10. EIF4E stimulates Protein synthesis
11. DDIT3 stimulates [Apoptosis]
12. JUN:FOS:JUNB complex stimulates Innate immunity
13. MAP2K4 stimulates (MAPK11, MAPK13, MAPK12, MAPK14)
14. MAP2K4 stimulates (MAPK9, MAPK8, MAPK10)
15. (MAPK9, MAPK8, MAPK10) inhibits BCL2
16. (MAPK9, MAPK8, MAPK10) stimulates JUN:FOS:JUNB complex
17. BCL2 inhibits [Apoptosis]
18. BCL2 stimulates [Autophagy]
19. (MAP3K9, MAP3K10, MAP3K11) stimulates MAP2K7
20. MAP2K7 stimulates (MAPK9, MAPK8, MAPK10)
21. RAF1 stimulates (MAP2K1, MAP2K2)
22. (MAP2K1, MAP2K2) stimulates (MAPK3, MAPK1)
23. (MAPK3, MAPK1) stimulates (RPS6KA3, RPS6KA2, RPS6KA1) (inhibited by SARS infection)
24. (MAPK3, MAPK1) stimulates (ATF2, FOS)
25. (ATF2, FOS) stimulates Cell survival and proliferation
26. (ATF2, FOS) stimulates Innate immunity
27. SARS, MERS, 229E infection stimulates (MAP2K3, MAP2K6)
28. SARS, MERS, 229E infection stimulates (MAP2K1, MAP2K2)
29. SARS, MERS, 229E infection stimulates (orf3a, orf7a)
30. SARS, MERS, 229E infection stimulates (MAPK3, MAPK1)
31. (orf3a, orf7a) stimulates (MAPK11, MAPK13, MAPK12, MAPK14)
32. SARS,229E IBV infection stimulates MAP2K7
33. SARS,229E IBV infection stimulates (MAPK9, MAPK8, MAPK10)
34. (S, orf3b, VLP) stimulates (MAPK3, MAPK1)
35. (S, orf3a, orf7a, N, orf3b, orf6) stimulates (MAPK9, MAPK8, MAPK10)
36. IFITM1 -> IFITM1 (transcription/translation) (stimulated by JUN:FOS:JUNB complex)
37. IFI27 -> IFI27 (transcription/translation) (stimulated by JUN:FOS:JUNB complex)
38. IFITM2 -> IFITM2 (transcription/translation) (stimulated by JUN:FOS:JUNB complex)
39. BST2 -> BST2 (transcription/translation) (stimulated by JUN:FOS:JUNB complex)
40. IFITM3 -> IFITM3 (transcription/translation) (stimulated by JUN:FOS:JUNB complex)

Genes and proteins (40): MAP3K1, MAP3K9, MAP3K10, MAP3K11, MAPK9, JUN, FOS, MAPK11, MAPK13, DDIT3, MAPK12, MAP3K4, MAPK3, MAP2K7, MAPK1, ATF2, MAPK8, MAP2K4, MAP2K3, EIF4E, MAPK14, MAP2K1, RPS6KA3, 3a, BCL2, MAPK10, RPS6KA2, MAP2K6, MAP2K2, RPS6KA1, RAF1, 3b, 7a, 6, IFI27, BST2, JUNB, IFITM2, IFITM3, IFITM1

Pathway name: Host-pathogen interaction of human coronaviruses - MAPK signaling
Organism: Homo sapiens. WikiPathways WP4877.
Classified as: viral infectious disease; severe acute respiratory syndrome; COVID-19; signaling pathway; p38 MAPK signaling pathway

This pathway describes the activation of the human MAPK signaling system during human coronavirus infection, per Fung and Liu, Figure 7 [10.1146/annurev-micro-020518-115759]. The MAPK signaling system regulates response to different environmental stimuli, e.g. inflammation due to infection. Its downstream effects include regulation of cell cycle, apoptosis, differentiation and immune response. During coronavirus infection, three MAPK signaling pathways were studied and described. The p38 pathway (MAPK11 - MAPK14) leads to stimulation of apoptosis via CHOP (DDIT3) while the ERK pathway (MAPK1 and MAPK3) counteracts apoptosis stimulation and supports cell survival by stimulating ATF2 and FOS. The JNK pathway (MAPK 8 - MAPK10) inhibits cell survival protein BCL2, thus stimulating apoptosis but also stimulating the AP1 complex that leads to the production of effectors to fight the infection. The interplay of apoptosis stimulation and cell survival is not yet fully understood in SARS-CoV-2 infection.

Linked pathways: Apoptosis; Autophagy
Diagram labels: ERK pathway; SARS; JNK pathway; p38 pathway; phos-T573; phos-S380; AP-1 complex; Effectors to fight virus
References:
- Lulin Huang et al. (2020) Blood single cell immune profiling reveals the interferon-MAPK pathway mediated adaptive immune response for COVID-19 https://doi.org/10.1101/2020.03.15.20033472. DOI 10.1101/2020.03.15.20033472
- Fung TS et al. (2019) Human Coronavirus: Host-Pathogen Interaction. Annu Rev Microbiol. PMID 31226023